gpsA, glycerol-3-phosphate dehydrogenase (NAD+) (Escherichia coli K-12)
============================================================

Lipid-related gene in the LIPID MAPS Proteome Database (LMP007694). Gene ID 948125. UniProt P0A6S7.

Synonyms: ECK3598; JW3583
Summary: The enzyme catalyzes the NAD(P)H-dependent reduction of the glycolytic intermediate dihydroxyacetone-phosphate to produce glycerol-3-phosphate, a precursor for the biosynthesis of phospholipids . [More information is available at EcoCyc: EG20091].
Catalytic Activity: sn-glycerol 3-phosphate + NAD(P)(+) = glycerone phosphate + NAD(P)H. {ECO:0000255 HAMAP-Rule:MF_00394}.
Pathway: Membrane lipid metabolism; glycerophospholipid metabolism. {ECO:0000255 HAMAP-Rule:MF_00394}.
Similarity: Belongs to the NAD-dependent glycerol-3-phosphate dehydrogenase family. {ECO:0000255 HAMAP-Rule:MF_00394}.
Subcellular Location: Cytoplasm {ECO:0000255 HAMAP-Rule:MF_00394}.
KEGG pathways: Glycerophospholipid metabolism
BioCyc pathways: CDP-diacylglycerol biosynthesis I; CDP-diacylglycerol biosynthesis II; phospholipid biosynthesis I
GO function: glycerol-3-phosphate dehydrogenase [NAD+] activity (IEA); glycerol-3-phosphate dehydrogenase [NAD(P)+] activity (IDA); glycerol-3-phosphate dehydrogenase [NADP+] activity (IEA); NAD binding (IEA)
GO process: carbohydrate metabolic process (IEA); glycerol-3-phosphate biosynthetic process (IEA); glycerol-3-phosphate catabolic process (IEA); glycerophospholipid biosynthetic process (IMP)
GO component: glycerol-3-phosphate dehydrogenase complex (IEA)
Domains: 6-phosphogluconate dehydrogenase, C-terminal-like; Dehydrogenase, multihelical; Glycerol-3-phosphate dehydrogenase, NAD-dependent; Glycerol-3-phosphate dehydrogenase, NAD-dependent, C-terminal; Glycerol-3-phosphate dehydrogenase, NAD-dependent, N-terminal; NAD(P)-binding domain